(GalNAc)1(GlcNAc)4(Man)3 (cpd21657) in ModelSEED biochemistry

KEGG G05309

Formed in:
- UDP-N-acetyl-D-galactosamine + (GlcNAc)4(Man)3 <=> UDP + (GalNAc)1(GlcNAc)4(Man)3 (rxn39831)
Consumed in:
- UDP-N-acetyl-D-galactosamine + (GalNAc)1(GlcNAc)4(Man)3 <=> UDP + (GalNAc)2(GlcNAc)4(Man)3 (rxn39832)